Glycerol degradation via glycerol kinase pathway in Shewanella baltica (strain OS155 / ATCC BAA-1091)

Class: Polyol metabolism

Sub-pathway: sn-glycerol 3-phosphate from glycerol
Step 1 of 1: Glycerol kinase, gene glpK (Sbal_0391), UniProt A3CZL0, EC 2.7.1.30
  glycerol + ATP = sn-glycerol 3-phosphate + ADP + H(+) [RHEA:21644]
  Regulation: Inhibited by fructose 1,6-bisphosphate (FBP).
  Function: Key enzyme in the regulation of glycerol uptake and metabolism. Catalyzes the phosphorylation of glycerol to yield sn-glycerol 3-phosphate.
  Evidence for the pathway: by sequence model
